# KPNA4-KPNB1 complex

Organism: Homo sapiens
Source: CORUM
Cell line: in vitro
Purification: surface plasmon resonance; fluorescence microscopy
Reference: PMID 10523667

The KPNA4-KPNB1 complex was shown to perform the nuclear import of proteins such as the shuttling RNA-binding protein hnRNP K and the chromatin-bound protein RCC1.

Subunits (2):
- KPNA4 (karyopherin subunit alpha 4): Importin subunit alpha-3
- KPNB1 (karyopherin subunit beta 1): Importin subunit beta-1

Synonyms: Importin alpha3-importin beta complex
Functions: nucleus; cytoplasm; protein import into nucleus
